Adenosylcobalamin biosynthesis in Saccharopolyspora erythraea (strain ATCC 11635 / DSM 40517 / JCM 4748 / NBRC 13426 / NCIMB 8594 / NRRL 2338)

Class: Cofactor biosynthesis

Member: Cobyric acid synthase, gene cobQ (SACE_5983), UniProt A4FM88
  Function: Catalyzes amidations at positions B, D, E, and G on adenosylcobyrinic A,C-diamide. NH(2) groups are provided by glutamine, and one molecule of ATP is hydrogenolyzed for each amidation.
  Evidence for the pathway: by sequence model
